Drug: Choline salicylate (JAN/USAN/INN)
KEGG drug D00810
Also called: Arthropan (TN)

[Properties]
  Formula: C7H5O3. C5H14NO
  Exact mass: 241.1314
  Mol weight: 241.28

[Efficacy]
  Analgesic, Anti-inflammatory, COX inhibitor

[Targets]
  PTGS1 (COX1)
  PTGS2 (COX2)

[Pathways of the targets]
  Arachidonic acid metabolism (hsa00590)

[Class]
  Anti-inflammatory
  DG01504  Nonsteroidal anti-inflammatory drug (NSAID)
  DG01909  Anti-inflammatory drug, salicylic acid derivatives

[Classification]
  Anatomical Therapeutic Chemical (ATC) classification > N NERVOUS SYSTEM > N02 ANALGESICS > N02B OTHER ANALGESICS AND ANTIPYRETICS > N02BA Salicylic acid and derivatives > N02BA03 Choline salicylate
  Drug groups > Anti-inflammatory > DG01504  Nonsteroidal anti-inflammatory drug (NSAID) > DG01909  Anti-inflammatory drug, salicylic acid derivatives
  Target-based classification of drugs > Enzymes > Oxidoreductases (EC1) > Prostaglandin synthase > PTGS1 (COX1)
  Target-based classification of drugs > Enzymes > Oxidoreductases (EC1) > Prostaglandin synthase > PTGS2 (COX2)

[Comment]
  Salicylic acid derivative
  ATC code: N02BA03

[Cross-references]
  CAS: 2016-36-6
  PubChem: 7847875
  LigandBox: D00810
  NIKKAJI: J220.091K
